# HutC regulon

Organism: Verminephrobacter eiseniae EF01-2
Source: RegPrecise 3
Regulator type: Transcription factor
Regulation mode: repressor
Size: 10 genes in 1 operons
Method: comparative genomics reconstruction; positions are relative to the first gene's start codon

Regulated operons:
Operon hisX-hisY-hisZ-hutC-hutH-hutU-hutD-hutI-hutF-hutG
  Site: CAACCTGTATAGACAGGAAT at -100 (score 5.4)
  hisX (Veis_3641): Putative histidine ABC transporter, periplasmic substrate-binding protein
  hisY (Veis_3642): Putative histidine ABC transporter, permease protein
  hisZ (Veis_3643): Putative histidine ABC transporter, ATP-binding protein
  hutC (Veis_3644): Histidine utilization repressor, GntR family
  hutH (Veis_3645): Histidine ammonia-lyase (EC 4.3.1.3)
  hutU (Veis_3646): Urocanate hydratase (EC 4.2.1.49)
  hutD (Veis_3647): Conserved hypothetical protein related to histidine degradation
  hutI (Veis_3648): Imidazolonepropionase (EC 3.5.2.7)
  hutF (Veis_3649): Formiminoglutamic iminohydrolase (EC 3.5.3.13)
  hutG (Veis_3650): N-formylglutamate deformylase (EC 3.5.1.68)

Biological process: Histidine utilization
Effector: cis-Urocanic acid
Regulator family: GntR/Others
Regulator locus tag: Veis_3644
Regulog: HutC - Comamonadaceae
